One subsystem of Koduru2022 - Lactobacillus casei LC5 (BioModels MODEL2210190003), a genome-scale metabolic model of Lacticaseibacillus casei: 171 reactions and 132 genes (part 2 of 2).

reaction | equation | compartment | EC | gene rule | PMID
phenyl lactate diffusion | Phenyl lactate [cytosol] → Phenyl lactate [unknownCompartment2] | several | - | - | -
phosphate transport via ABC system | ATP [cytosol] + H2O [cytosol] + Phosphate [unknownCompartment2] → ADP [cytosol] + H+ [cytosol] + 2 Phosphate [cytosol] | several | 3.6.3.27 | COBRAProtein425 [BGL52_RS04740] and COBRAProtein426 [BGL52_RS04745] and COBRAProtein427 [BGL52_RS04750] and COBRAProtein428 [BGL52_RS04755] and COBRAProtein429 [BGL52_RS04760] and COBRAProtein430 [BGL52_RS04765] | -
phosphate transport in/out via proton symporter | H+ [unknownCompartment2] + Phosphate [unknownCompartment2] → H+ [cytosol] + Phosphate [cytosol] | several | - | - | -
Pantothenate reversible transport via proton symport | H+ [unknownCompartment2] + (R)-Pantothenate [unknownCompartment2] ⇌ H+ [cytosol] + (R)-Pantothenate [cytosol] | several | - | - | -
diphosphate transport in via ABC system | ATP [cytosol] + H2O [cytosol] + Diphosphate [unknownCompartment2] → ADP [cytosol] + H+ [cytosol] + Phosphate [cytosol] + Diphosphate [cytosol] | several | - | COBRAProtein425 [BGL52_RS04740] and COBRAProtein426 [BGL52_RS04745] and COBRAProtein427 [BGL52_RS04750] and COBRAProtein428 [BGL52_RS04755] and COBRAProtein429 [BGL52_RS04760] and COBRAProtein430 [BGL52_RS04765] | -
L-proline transport in via proton symport | H+ [unknownCompartment2] + L-Proline [unknownCompartment2] ⇌ H+ [cytosol] + L-Proline [cytosol] | several | - | - | -
putrescine transport via ABC system | ATP [cytosol] + H2O [cytosol] + Putrescine [unknownCompartment2] → ADP [cytosol] + H+ [cytosol] + Phosphate [cytosol] + Putrescine [cytosol] | several | 3.6.3.31 | COBRAProtein461 [BGL52_RS05055] and COBRAProtein462 [BGL52_RS05060] and COBRAProtein463 [BGL52_RS05065] and COBRAProtein464 [BGL52_RS05070] | -
pyridoxamine transport | H+ [unknownCompartment2] + Pyridoxamine [unknownCompartment2] ⇌ H+ [cytosol] + Pyridoxamine [cytosol] | several | - | - | -
riboflavin transport in via proton symport | H+ [unknownCompartment2] + Riboflavin [unknownCompartment2] → H+ [cytosol] + Riboflavin [cytosol] | several | - | - | -
ribose transport in via proton symporter | H+ [unknownCompartment2] + D-Ribose [unknownCompartment2] → H+ [cytosol] + D-Ribose [cytosol] | several | - | - | -
L-rhamnose transport via proton symport | H+ [unknownCompartment2] + L-Rhamnose [unknownCompartment2] → H+ [cytosol] + L-Rhamnose [cytosol] | several | - | - | -
D-sorbitol transport via PEP:Pyr PTS | Phosphoenolpyruvate [cytosol] + D-Sorbitol [unknownCompartment2] → Pyruvate [cytosol] + D-Sorbitol 6-phosphate [cytosol] | several | 2.7.1.69 | COBRAProtein484 [BGL52_RS04595] and COBRAProtein42 [BGL52_RS09150] and COBRAProtein41 [BGL52_RS09145] | -
D serine transport inout via proton symport | H+ [unknownCompartment2] + D-Serine [unknownCompartment2] ⇌ H+ [cytosol] + D-Serine [cytosol] | several | - | COBRAProtein289 [BGL52_RS05185] | -
L-serine transport in/out via proton symport | H+ [unknownCompartment2] + L-Serine [unknownCompartment2] ⇌ H+ [cytosol] + L-Serine [cytosol] | several | - | - | -
Shikimate transport | H+ [unknownCompartment2] + Shikimate [unknownCompartment2] → H+ [cytosol] + Shikimate [cytosol] | several | - | - | -
sulfate transport in/out via sodium symport | Sodium [unknownCompartment2] + Sulfate [unknownCompartment2] ⇌ Sodium [cytosol] + Sulfate [cytosol] | several | - | - | -
spermidine transport via ABC system | ATP [cytosol] + H2O [cytosol] + Spermidine [unknownCompartment2] → ADP [cytosol] + H+ [cytosol] + Phosphate [cytosol] + Spermidine [cytosol] | several | 3.6.3.31 | COBRAProtein461 [BGL52_RS05055] and COBRAProtein462 [BGL52_RS05060] and COBRAProtein463 [BGL52_RS05065] and COBRAProtein464 [BGL52_RS05070] | -
succinate transporter in/out via proton symport | H+ [unknownCompartment2] + Succinate [unknownCompartment2] ⇌ H+ [cytosol] + Succinate [cytosol] | several | - | - | -
sucrose transport via PEP:Pyr PTS | Phosphoenolpyruvate [cytosol] + Sucrose [unknownCompartment2] → Pyruvate [cytosol] + Sucrose 6-phosphate [cytosol] | several | 2.7.1.69 | COBRAProtein42 [BGL52_RS09150] and COBRAProtein41 [BGL52_RS09145] | -
thiamine transport via ABC system | ATP [cytosol] + H2O [cytosol] + Thiamin [unknownCompartment2] → ADP [cytosol] + H+ [cytosol] + Phosphate [cytosol] + Thiamin [cytosol] | several | - | COBRAProtein496 [BGL52_RS09135] | -
thymidine transport in via proton symport | H+ [unknownCompartment2] + Thymidine [unknownCompartment2] → H+ [cytosol] + Thymidine [cytosol] | several | - | - | -
L-threonine transport in via proton symport | H+ [unknownCompartment2] + L-Threonine [unknownCompartment2] ⇌ H+ [cytosol] + L-Threonine [cytosol] | several | - | - | -
trehalose transport via PEP:Pyr PTS | Phosphoenolpyruvate [cytosol] + Trehalose [unknownCompartment2] → Pyruvate [cytosol] + alpha,alpha'-Trehalose 6-phosphate [cytosol] | several | 2.7.1.69 | COBRAProtein505 [BGL52_RS02725] and COBRAProtein42 [BGL52_RS09150] and COBRAProtein41 [BGL52_RS09145] | -
L-tryptophan transport in/out via proton symport | H+ [unknownCompartment2] + L-Tryptophan [unknownCompartment2] ⇌ H+ [cytosol] + L-Tryptophan [cytosol] | several | - | - | -
L-tyrosine transport in/out via proton symport | H+ [unknownCompartment2] + L-Tyrosine [unknownCompartment2] ⇌ H+ [cytosol] + L-Tyrosine [cytosol] | several | - | - | -
uracil transport in via proton symport | H+ [unknownCompartment2] + Uracil [unknownCompartment2] → H+ [cytosol] + Uracil [cytosol] | several | - | COBRAProtein525 [BGL52_RS07580] | -
L-valine transport via ABC system | ATP [cytosol] + H2O [cytosol] + L-Valine [unknownCompartment2] → ADP [cytosol] + H+ [cytosol] + Phosphate [cytosol] + L-Valine [cytosol] | several | - | - | -
L valine transport inout via proton symport | H+ [unknownCompartment2] + L-Valine [unknownCompartment2] ⇌ H+ [cytosol] + L-Valine [cytosol] | several | - | COBRAProtein679 [BGL52_RS01310] or COBRAProtein678 [BGL52_RS00170] | -
xanthine transport in via proton symport | H+ [unknownCompartment2] + Xanthine [unknownCompartment2] → H+ [cytosol] + Xanthine [cytosol] | several | - | COBRAProtein528 [BGL52_RS05690] | -
zinc transport in via ABC system | ATP [cytosol] + H2O [cytosol] + Zinc [unknownCompartment2] → ADP [cytosol] + H+ [cytosol] + Phosphate [cytosol] + Zinc [cytosol] | several | - | COBRAProtein530 [BGL52_RS01285] | -
protein-Npi-phosphohistidine-sugar phosphotransferase | L-Ascorbate [unknownCompartment2] + Phosphoenolpyruvate [cytosol] → L-ascorbate-6-phosphate [cytosol] + Pyruvate [cytosol] | several | 2.7.1.69 | COBRAProtein531 [BGL52_RS02010] | -
L-arginine transport via ABC system | L-Arginine [unknownCompartment2] + ATP [cytosol] + H2O [cytosol] → ADP [cytosol] + L-Arginine [cytosol] + H+ [cytosol] + Phosphate [cytosol] | several | 3.6.3.21 | COBRAProtein535 [BGL52_RS02595] and COBRAProtein264 [BGL52_RS07050] and COBRAProtein534 [BGL52_RS02590] | -
D-methionine ABC transporter ATPase | ATP [cytosol] + H2O [cytosol] + D_Methionine [unknownCompartment2] → ADP [cytosol] + H+ [cytosol] + D-Methionine [cytosol] + Phosphate [cytosol] | several | - | COBRAProtein543 [BGL52_RS06265] and COBRAProtein542 [BGL52_RS06260] and COBRAProtein541 [BGL52_RS02315] | -
arabinose ABC transporter permease | L-Arabinose [unknownCompartment2] + ATP [cytosol] + H2O [cytosol] → ADP [cytosol] + L-Arabinose [cytosol] + H+ [cytosol] + Phosphate [cytosol] | several | - | COBRAProtein558 [BGL52_RS09305] | -
vitamin C permease | L-Ascorbate [unknownCompartment2] + H+ [unknownCompartment2] → L-Ascorbate [cytosol] + H+ [cytosol] | several | - | COBRAProtein306 [BGL52_RS00775] | -
Cyanate permease | Cyanate [unknownCompartment2] → Cyanate [cytosol] + H+ [cytosol] | several | - | COBRAProtein559 [BGL52_RS14995] | -
Cobalt transport via ABC system | CO2 [unknownCompartment2] + ATP [cytosol] + H2O [cytosol] → CO2 [cytosol] + ADP [cytosol] + H+ [cytosol] + Phosphate [cytosol] | several | - | (COBRAProtein563 [BGL52_RS12605] and COBRAProtein564 [BGL52_RS12610] and COBRAProtein565 [BGL52_RS12615]) or (COBRAProtein562 [BGL52_RS09325] and COBRAProtein561 [BGL52_RS09065]) or COBRAProtein566 [BGL52_RS13215] | -
Co cation transporter | CO2 [unknownCompartment2] → CO2 [cytosol] | several | - | COBRAProtein567 [BGL52_RS04610] | -
Fructose permease | D-Fructose [unknownCompartment2] + H+ [unknownCompartment2] → D-Fructose [cytosol] + H+ [cytosol] | several | - | COBRAProtein94 [BGL52_RS09140] | -
D-glucose permease | D-Glucose [unknownCompartment2] + H+ [unknownCompartment2] → D-Glucose [cytosol] + H+ [cytosol] | several | - | COBRAProtein571 [BGL52_RS05735] | -
glycerol uptake facilitator related permease | Glycerol [unknownCompartment2] + H+ [unknownCompartment2] → Glycerol [cytosol] + H+ [cytosol] | several | - | COBRAProtein172 [BGL52_RS02920] | -
ABC transporter of hydrogen carbonate | ATP [cytosol] + H2O [cytosol] + Bicarbonate [unknownCompartment2] → ADP [cytosol] + H+ [cytosol] + Bicarbonate [cytosol] + Phosphate [cytosol] | several | - | COBRAProtein383 [BGL52_RS12370] and COBRAProtein575 [BGL52_RS12385] and COBRAProtein576 [BGL52_RS12390] | -
Na+/malate symporter | L-Malate [unknownCompartment2] + Sodium [unknownCompartment2] → L-Malate [cytosol] + Sodium [cytosol] | several | - | COBRAProtein345 [BGL52_RS03360] | -
Molybdenum transport via ABC system | Molybdenum [unknownCompartment2] + ATP [cytosol] + H2O [cytosol] → Molybdenum [cytosol] + ADP [cytosol] + H+ [cytosol] + Phosphate [cytosol] | several | - | COBRAProtein579 [BGL52_RS12215] and COBRAProtein562 [BGL52_RS09325] and COBRAProtein561 [BGL52_RS09065] | -
ammonia permease | H+ [unknownCompartment2] + Ammonium [unknownCompartment2] → H+ [cytosol] + Ammonium [cytosol] | several | - | COBRAProtein381 [BGL52_RS02860] | -
Nicotinamide mononucleotide transporter | NMN [unknownCompartment2] → NMN [cytosol] | several | - | COBRAProtein580 [BGL52_RS06385] | -
Nickel transport via ABC system | Nickel [unknownCompartment2] + ATP [cytosol] + H2O [cytosol] → Nickel [cytosol] + ADP [cytosol] + H+ [cytosol] + Phosphate [cytosol] | several | - | COBRAProtein581 [BGL52_RS10380] or (COBRAProtein579 [BGL52_RS12215] and COBRAProtein562 [BGL52_RS09325] and COBRAProtein561 [BGL52_RS09065]) | -
ABC transporter of L-proline | ATP [cytosol] + H2O [cytosol] + L-Proline [unknownCompartment2] → ADP [cytosol] + H+ [cytosol] + Phosphate [cytosol] + L-Proline [cytosol] | several | - | COBRAProtein582 [BGL52_RS10785] | -
ribose ABC transporter permease | ATP [cytosol] + H2O [cytosol] + D-Ribose [unknownCompartment2] → ADP [cytosol] + H+ [cytosol] + Phosphate [cytosol] + D-Ribose [cytosol] | several | 3.6.3.17 | COBRAProtein558 [BGL52_RS09305] | -
xylose ABC transporter permease | ATP [cytosol] + H2O [cytosol] + D-Xylose [unknownCompartment2] → ADP [cytosol] + H+ [cytosol] + Phosphate [cytosol] + D-Xylose [cytosol] | several | - | COBRAProtein585 [BGL52_RS09300] | -
D-xylose proton-symporter | H+ [unknownCompartment2] + D-Xylose [unknownCompartment2] → H+ [cytosol] + D-Xylose [cytosol] | several | - | COBRAProtein94 [BGL52_RS09140] or COBRAProtein586 [BGL52_RS01190] | -
2-Aminoethyl phosphonate (AEP) transport via ABC system | (2-Aminoethyl)phosphonate [unknownCompartment2] + ATP [cytosol] + H2O [cytosol] → (2-Aminoethyl)phosphonate [cytosol] + ADP [cytosol] + H+ [cytosol] + Phosphate [cytosol] | several | - | COBRAProtein268 [BGL52_RS15170] | -
cobalt Co2 transport via diffusion | CO2 [cytosol] ⇌ CO2 [unknownCompartment2] | several | - | COBRAProtein567 [BGL52_RS04610] | -
Potassium transport | Potassium [unknownCompartment2] ⇌ Potassium [cytosol] | several | - | COBRAProtein601 [BGL52_RS03730] | -
manganese transport in via proton symport | H+ [unknownCompartment2] + Mn2+ [unknownCompartment2] → H+ [cytosol] + Mn2+ [cytosol] | several | - | COBRAProtein602 [BGL52_RS12205] | -
Lactose transport via PEP:Pyr PTS | Lactose [unknownCompartment2] + Phosphoenolpyruvate [cytosol] → Lactose-6-phosphate [cytosol] + Pyruvate [cytosol] | several | 2.7.1.69 | (COBRAProtein130 [BGL52_RS05410] or COBRAProtein131 [BGL52_RS10430] or COBRAProtein133 [BGL52_RS13795] or COBRAProtein136 [BGL52_RS14965]) and COBRAProtein615 [BGL52_RS02945] and COBRAProtein42 [BGL52_RS09150] and COBRAProtein41 [BGL52_RS09145] | -
Propionate transport, diffusion | Propionate (n-C3:0) [cytosol] ⇌ Propionate (n-C3:0) [unknownCompartment2] | several | - | - | -
H2O2 diffusion, extracellular | Hydrogen peroxide [unknownCompartment2] ⇌ Hydrogen peroxide [cytosol] | several | - | - | -
Stachyose transport | H+ [unknownCompartment2] + Stachyose [unknownCompartment2] → H+ [cytosol] + Stachyose [cytosol] | several | - | - | -
Galactose transport | D-Galactose [unknownCompartment2] + H+ [unknownCompartment2] → D-Galactose [cytosol] + H+ [cytosol] | several | - | - | -
Galactosylglycerol transport | Galactosylglycerol [unknownCompartment2] + H+ [unknownCompartment2] → Galactosylglycerol [cytosol] + H+ [cytosol] | several | - | - | -
Galactosylinositol transport | 1 alpha D Galactosyl myo inositol [unknownCompartment2] + H+ [unknownCompartment2] → 1 alpha D Galactosyl myo inositol [cytosol] + H+ [cytosol] | several | - | - | -
Epimelibiose transport | Epimelibiose [unknownCompartment2] + H+ [unknownCompartment2] → Epimelibiose [cytosol] + H+ [cytosol] | several | - | - | -
N-acetylmuramate transport via PEP:Pyr PTS | N-Acetylmuramate [unknownCompartment2] + Phosphoenolpyruvate [cytosol] → N-Acetylmuramic acid 6-phosphate [cytosol] + Pyruvate [cytosol] | several | 2.7.1.69 | - | -
Kestose transport via PTS system | Kestose (2 fru, 1 glc inulin-type fructo-oligosaccharide) [unknownCompartment2] + Phosphoenolpyruvate [cytosol] → Kestose 6 phosphate [cytosol] + Pyruvate [cytosol] | several | 2.7.1.69 | (COBRAProtein42 [BGL52_RS09150] and COBRAProtein41 [BGL52_RS09145]) or (COBRAProtein42 [BGL52_RS09150] and COBRAProtein41 [BGL52_RS09145]) or (COBRAProtein42 [BGL52_RS09150] and COBRAProtein41 [BGL52_RS09145]) | -
methanethiol diffusion | Methanethiol [cytosol] ⇌ Methanethiol [unknownCompartment2] | several | - | - | -
Glycoaldehydye reversible transport | Glycolaldehyde [cytosol] ⇌ Glycolaldehyde [unknownCompartment2] | several | - | - | -
Mannitol transport, diffusion | D-Mannitol [cytosol] → D-Mannitol [unknownCompartment2] | several | - | - | -
mannitol transport via PEP:Pyr PTS | D-Mannitol [unknownCompartment2] + Phosphoenolpyruvate [cytosol] → D-Mannitol 1-phosphate [cytosol] + Pyruvate [cytosol] | several | 2.7.1.69 | COBRAProtein367 [BGL52_RS15330] and COBRAProtein366 [BGL52_RS15320] and COBRAProtein42 [BGL52_RS09150] and COBRAProtein41 [BGL52_RS09145] | -
Na+/xyloside symporter related transporter | Sodium [unknownCompartment2] + xyloside [unknownCompartment2] → Sodium [cytosol] + xyloside [cytosol] | several | - | - | -
D-gluconate transport via proton symport | D-Galactonate [unknownCompartment2] + H+ [unknownCompartment2] ⇌ D-Galactonate [cytosol] + H+ [cytosol] | several | - | COBRAProtein254 [BGL52_RS01270] | -
Raffinose transport in via symport | H+ [unknownCompartment2] + Raffinose [unknownCompartment2] → H+ [cytosol] + Raffinose [cytosol] | several | - | - | -
Mannotriose transport in via symport | H+ [unknownCompartment2] + Mannotriose (beta-1,4) [unknownCompartment2] → H+ [cytosol] + Mannotriose (beta-1,4) [cytosol] | several | - | - | -
D aspartate transport inout via proton symport | D-Aspartate [unknownCompartment2] + H+ [unknownCompartment2] ⇌ D-Aspartate [cytosol] + H+ [cytosol] | several | - | COBRAProtein289 [BGL52_RS05185] | -
Na+/Citrate symporter | Citrate [unknownCompartment2] + Sodium [unknownCompartment2] → Citrate [cytosol] + Sodium [cytosol] | several | - | COBRAProtein637 [BGL52_RS15245] | -
D-fructose transport via PEP:Pyr PTS (f6p generating) | D-Fructose [unknownCompartment2] + Phosphoenolpyruvate [cytosol] → D-Fructose 6-phosphate [cytosol] + Pyruvate [cytosol] | several | - | COBRAProtein41 [BGL52_RS09145] | -
lactose sodium symporter | Lactose [unknownCompartment2] + Sodium [unknownCompartment2] → Lactose [cytosol] + Sodium [cytosol] | several | - | COBRAProtein644 [BGL52_RS02510] | -
lactose transport in/out via proton symport | H+ [unknownCompartment2] + Lactose [unknownCompartment2] ⇌ H+ [cytosol] + Lactose [cytosol] | several | - | COBRAProtein694 [BGL52_RS14035] or COBRAProtein694 [BGL52_RS14035] | -
Manganese transport via ABC system | Mn2+ [unknownCompartment2] + ATP [cytosol] + H2O [cytosol] → Mn2+ [cytosol] + ADP [cytosol] + H+ [cytosol] + Phosphate [cytosol] | several | - | (COBRAProtein530 [BGL52_RS01285] and COBRAProtein364 [BGL52_RS12255] and COBRAProtein365 [BGL52_RS12260] and COBRAProtein530 [BGL52_RS01285]) or (COBRAProtein645 [BGL52_RS03245] and COBRAProtein562 [BGL52_RS09325] and COBRAProtein561 [BGL52_RS09065]) | -
sulfite transport via diffusion | Sulfite [cytosol] → Sulfite [unknownCompartment2] | several | - | COBRAProtein663 [BGL52_RS00125] | -
Zn cation transporter | Zinc [unknownCompartment2] → Zinc [cytosol] | several | - | COBRAProtein685 [BGL52_RS10180] | -
Maltose transporter | H+ [unknownCompartment2] + Maltose [unknownCompartment2] → H+ [cytosol] + Maltose [cytosol] | several | - | COBRAProtein695 [BGL52_RS00230] | -
Starch transport via proton symport | H+ [unknownCompartment2] + strch [unknownCompartment2] → H+ [cytosol] + strch [cytosol] | several | - | COBRAProtein695 [BGL52_RS00230] | -
Mg cation transporter | Magnesium [unknownCompartment2] → Magnesium [cytosol] | several | - | COBRAProtein567 [BGL52_RS04610] | -
Magnesium transport | Magnesium [cytosol] ⇌ Magnesium [unknownCompartment2] | several | - | COBRAProtein567 [BGL52_RS04610] | -

Subsystem: Transport reactions